2-(2-(4-phenoxy-2-propylphenoxy)ethyl)indole-5-acetic acid
organism not stated, Comparative Toxicogenomics Database, MeSH C483845

Interactions in context:
- 2-(2-(4-phenoxy-2-propylphenoxy)ethyl)indole-5-acetic acid binds to and results in increased activity of PPARG protein (PMID 17259670)
